Betulinic acid
KEGG compound C08619

Properties
* Formula: C30H48O3
* Exact mass: 456.3603
* Mol weight: 456.70

Classification
* Lipids > PR  Prenol lipids > PR01 Isoprenoids > PR0106 C30 isoprenoids (triterpenes) > PR010614 Lupane triterpenoids
* Phytochemical compounds > Terpenoids > Triterpenoids (C30) > Lupanes

Cross-references
* CAS: 472-15-1
* PubChem: 10812
* ChEBI: 3087
* LIPIDMAPS: LMPR0106140004
* KNApSAcK: C00003741
* PDB-CCD: 06L[PDBj]
* J-GLOBAL: J11.885K
